Complex: INSR-SNX4 complex
Species: Homo sapiens
Database: CORUM
Description: After incubation of cell extracts with an insulin receptor beta-subunit antibody followed by Western blotting of the precipitates with antibody to the epitope tag, it was found that SNX1, SNX1A, and SNX2 and small amounts of SNX4 coimmunoprecipitated with the insulin receptor. SNX4= splice variant/isoform; The insulin receptor is post-translationally cleaved into an alpha and beta subunit, the beta subunit is part of this complex.
Functions: insulin receptor binding
Cell line: human SNX expressed in COS7 cells
Purification: coimmunoprecipitation; western blot
Reference: PMID 9819414

Subunits (2):
- INSR (insulin receptor): Insulin receptor
- SNX4 (sorting nexin 4): Sorting nexin-4
